Pathway figure: Schematic model representation of the proposed mechanism of ebselen on FAC-induced iron overload associated with senescent-like neuronal cells, SH-SY5Y
Paper: Ebselen, Iron Uptake Inhibitor, Alleviates Iron Overload-Induced Senescence-Like Neuronal Cells SH-SY5Y via Suppressing the mTORC1 Signaling Pathway. Sirirak Mukem, et al. Adv Pharmacol Pharm Sci. 2023;2023(10):6641347. PMC10509000, F6
Automatic matches of the figure's words to Homo sapiens gene names (unchecked): FANCC, ASPRV1, SMG1, IL6, CXCL8, TP53, TP63, TP73, CDKN1A, TCEAL1, NSG1, H3P16, MTOR, RPTOR, MMP1, MMP2, MMP3, MMP7, MMP8, MMP9, MMP10, MMP11, MMP12, MMP13, MMP14, MMP15, MMP16, MMP17, MMP19, MMP20, MMP21, MMP23B, MMP24, MMP25, MMP26, MMP27, MMP28

Caption: A schematic model representation of the proposed mechanism of ebselen on FAC-induced iron overload associated with senescent-like neuronal cells, SH-SY5Y. FAC facilitates an increased intracellular iron levels via DMT1, the main pathway responsible for cellular iron uptake in neurons. Subsequently, increasing intracellular ROS formation via the Fenton reaction that mediates proinflammatory cytokine release leads to the damage of mitochondrial membrane and DNA. Excessive intracellular iron levels are undoubtedly one of the main causes of cellular senescence, leading to organismal aging. Ebselen is a DMT1 inhibitor that could decrease intracellular iron levels by increasing the expression of FPN1 iron exporter and decreasing FT-L iron storage. Furthermore, ebselen could rescue neuronal senescence by reducing ROS levels and by improving ΔΨm and cellular senescence markers, including SA-β-gal, SASP profile, and p53/p21 via inhibiting the mTORC1 signaling pathway.
